RBS1 (SGD:S000002348)
Organism: Saccharomyces cerevisiae S288C
Type: Gene Ontology causal activity model

Annotated activities:
- RBS1 acts in RNA polymerase III assembly [PMID 25605335]
- RBS1 acts in galactose metabolic process [PMID 12372297]
Other statements:
- RBS1 (located in cytoplasm) [PMID 14562095]
- RBS1 (located in nucleus) [PMID 25605335]